A KEGG ortholog group

Pathways:
  Nucleocytoplasmic transport (map03013)
  Wnt signaling pathway (map04310)

Functional classification:
  KEGG Orthology (KO) > Brite Hierarchies > Protein families: metabolism > Peptidases and inhibitors
  KEGG Orthology (KO) > Brite Hierarchies > Protein families: genetic information processing > Messenger RNA biogenesis
  KEGG Orthology (KO) > Brite Hierarchies > Protein families: genetic information processing > Ubiquitin system
  Enzymes > 3. Hydrolases > 3.4  Acting on peptide bonds (peptidases) > 3.4.22  Cysteine endopeptidases > 3.4.22.68  Ulp1 peptidase
  Peptidases and inhibitors > Cysteine peptidases > Family C48: Ulp1 endopeptidase family
  Messenger RNA biogenesis > Eukaryotic type > mRNA surveillance and transport factors > Transport factors > Nuclear pore complex
  Ubiquitin system > Deubiquitinating enzyme (DUB) > UBL-specific proteases (ULPs)

The ortholog described above: sentrin-specific protease 2 (axin associating molecule)
KEGG ortholog K03345
Symbol: SENP2, AXAM2
EC: 3.4.22.68

Genes in model organisms:
  Homo sapiens (human): SENP2
  Mus musculus (house mouse): Semp2l2b, Semp2l2a, Semp2l1, Gm9839, Senp2
  Rattus norvegicus (rat): Senp17, Senp18, Senp2
  Danio rerio (zebrafish): senp2

Cross-references:
  GO: 0016929
  TC: 1.I.1.1

References:
  Reverter D and Lima CD. Structural basis for SENP2 protease interactions with SUMO precursors and conjugated substrates. Nat Struct Mol Biol 13:1060-8 (2006) doi:10.1038/nsmb1168
  Zhang H et al. Enzymes of the SUMO modification pathway localize to filaments of the nuclear pore complex. Mol Cell Biol 22:6498-508 (2002) doi:10.1128/MCB.22.18.6498-6508.2002
